S-adenosylmethioninamine biosynthesis in Bacillus cytotoxicus (strain DSM 22905 / CIP 110041 / 391-98 / NVH 391-98)

Class: Amine and polyamine biosynthesis

Sub-pathway: S-adenosylmethioninamine from S-adenosyl-L-methionine
Step 1 of 1: S-adenosylmethionine decarboxylase proenzyme, gene speH (Bcer98_3267), UniProt A7GTM8, EC 4.1.1.50
  S-adenosyl-L-methionine + H(+) = S-adenosyl 3-(methylsulfanyl)propylamine + CO2 [RHEA:15981]
  Cofactors: pyruvate
  Evidence for the pathway: by sequence model
